LIMS3 (Homo sapiens): relations recorded in Comparative Toxicogenomics Database
Gene-to-gene relations here were derived automatically, often by joining two papers through a shared chemical. They need not mean that one gene acts on the other.

LIMS3 is affected by 2,3,7,8-tetrachlorodibenzodioxine [PMID 21998131]; Arsenic Trioxide [PMID 26705709]; CGP 52608 [PMID 28238834]; amiodarone [PMID 19774075]; bis(2-ethylhexyl) phthalate [PMID 28412506]; copper(II) sulfate [PMID 19549813]; doxorubicin [PMID 29803840, 30031762]; rifampicin [PMID 24552687]; silicon dioxide [PMID 23806026].
LIMS3 is in a complex with RORA.